Category: TNF
Organism: Homo sapiens
Source: CellChatDB, pathway

Members (3):
1. TNF, TNFRSF1A, TNFRSF1B